Mechanism of action of apocynin in vivo and in vitro following cigarette smoke exposure
Apocynin Prevents Cigarette Smoke-Induced Anxiety-Like Behavior and Preserves Microglial Profiles in Male Mice. Rana Alateeq, et al. Antioxidants (Basel). 2024 Jul;13(7). PMC11274253, F13

Potential mechanism of action of apocynin in vivo and in vitro following cigarette smoke exposure. We demonstrated that targeting cigarette smoke-induced lung inflammation and oxidative stress using concomitant apocynin treatment alleviated systemic inflammation and oxidative stress as well as anxiety-like behaviors in BALB/c mice. Stimulating human microglial cells (HMC-3) with a conditioned media treatment derived from lung epithelial cells treated with cigarette smoke extract led to upregulation of the expression of pro-inflammatory cytokines and oxidative stress markers. Apocynin reduced pro-inflammatory cytokine expression, potentially through inhibition of the c-Jun N-terminal kinase (JNK) signaling pathway. BALF: bronchioalveolar lavage fluid, ROS: reactive oxygen species, ERK1/2: extracellular signal-regulated kinase 1 and 2, Nox2: NADPH oxidase 2, Il-6: interlukin-6, Tnfα: tumor necrosis factor-alpha

Automatic matches of the figure's words to Homo sapiens gene names (unchecked): CYBB, DECR1, CRK, MAPK14, MAPK1, AIMP2, GRAP2, AHSA1, POLDIP2, MAPK11, MAPK12, MAPK13, MAPK8, MAPK9, MAPK10, MAPK3, TNF
